NADH to cytochrome bo oxidase electron transfer

Organism: Mus musculus
Source: MouseCyc (gene list; steps from MetaCyc)

Identifier: PWY0-1335
Pathway class: Aerobic Respiration; Electron Transfer Chains
Expected taxonomic range: Bacteria
Key reactions: cytochrome bo3 terminal oxidase; NADH:ubiquinone oxidoreductase (H+-transporting)

Reactions in order:
1. 5 H+ [in] + NADH [in] + a ubiquinone <=> 4 H+ [out] + NAD+ [in] + a ubiquinol (EC 7.1.1.2; NADH-DEHYDROG-A-RXN; location: inner membrane (sensu Gram-negative Bacteria))
2. 8 H+ [in] + dioxygen [in] + 2 ubiquinol => 2 H2O [in] + 2 ubiquinone + 8 H+ [out] (EC 7.1.1.3; RXN0-5268; location: inner membrane (sensu Gram-negative Bacteria))

Genes (51): mt-Nd6, mt-Nd5, mt-Nd4l, mt-Nd4, mt-Nd3, mt-Nd2, mt-Nd1, Ndufv3, Ndufv2, Ndufv1, Ndufs8, Ndufs7, Ndufs6, Ndufs5, Ndufs4, Ndufs3, Ndufs2, Ndufs1, Ndufc2, Ndufc1, Ndufb11, Ndufb10, Ndufb9, Ndufb8, Ndufb7, Ndufb6, Ndufb5, Ndufb4, Ndufb3, Ndufb2, Ndufb1, Ndufaf4, Ndufaf3, Ndufaf2, Ndufaf1, Ndufab1, Ndufa13, Ndufa12, Ndufa11, Ndufa10, Ndufa9, Ndufa8, Ndufa7, Ndufa6, Ndufa5, Coxfa4l2, Coxfa4, Ndufa3, Ndufa2, Ndufa1, Ndufb11b
